# The Chlorhexadine Exporter (CHX) Family (TC 2.A.117)

Transporter Classification Database family. Class 2: Electrochemical Potential-driven Transporters; subclass 2.A: Porters (uniporters, symporters, antiporters).

Chlorhexidine, an antiseptic or disinfectant, is a membrane-active biocide. Hassan et al. 2013 examined the transcriptomic response of a representative nosocomial human pathogen, Acinetobacter baumannii, to chlorhexidine, to identify the primary chlorhexidine resistance elements. The most highly up-regulated genes encoded components of a major multidrug efflux system, AdeABC (TC# 2.A.6.2.40). The next most highly overexpressed gene under chlorhexidine stress was designated AceI. Orthologs of the aceI gene are conserved within the genomes of a broad range of proteobacterial species, but are also found in other bacterial phyla. Expression of aceI or its orthologs from several other γ- or β-proteobacterial species in Escherichia coli resulted in significant increases in resistance to chlorhexidine. Additionally, disruption of the aceI ortholog in Acinetobacter baylyi rendered it more susceptible to chlorhexidine. The AceI protein was localized to the membrane after overexpression in E. coli. This protein was purified, and binding assays demonstrated direct and specific interactions between AceI and chlorhexidine. Transport assays using [14C]-chlorhexidine showed that AceI mediates the energy-dependent efflux of chlorhexidine. It was later found to transport other drugs including benzalkonium, dequalinium, proflavine, and acriflavine. The physiological substrates are polyamines (diamines) such as cadaverine and putrescine (Hassan et al. 2019). An E15Q AceI mutant with a mutation in a conserved acidic residue, although unable to mediate chlorhexidine resistance and transport, was still able to bind chlorhexidine. AceI forms a dimeric exporter under the control of AceR (Liu et al. 2018). These data are consistent with AceI being an active chlorhexidine efflux protein and the founding member of a family of bacterial polyamine and drug efflux transporters, structurally similar to the DMT superfamily (2.A.7).

The generalized transport reaction catalyzed by AceI is:

Chlorhexidine (in) → chlorhexidine (out)